Organism: Staphylococcus aureus (strain N315)

Sub-pathway: AMP from ADP
Step 1 of 1: Adenylate kinase, gene adk (SA2027), UniProt P99062, EC 2.7.4.3
  AMP + ATP = 2 ADP [RHEA:12973]
  Location: Cytoplasm
  Evidence for the pathway: by sequence model

Sub-pathway: AMP from adenine
Step 1 of 1: Adenine phosphoribosyltransferase, gene apt (SA1461), UniProt P68779, EC 2.4.2.7
  AMP + diphosphate = 5-phospho-alpha-D-ribose 1-diphosphate + adenine [RHEA:16609]
  Location: Cytoplasm
  Function: Catalyzes a salvage reaction resulting in the formation of AMP, that is energically less costly than de novo synthesis.
  Evidence for the pathway: by sequence model

Pathway: AMP biosynthesis via salvage pathway (purine metabolism) in Staphylococcus aureus (strain N315).
